Pathway: (S)-allantoin degradation
Organism: Schizosaccharomyces pombe (strain 972 / ATCC 24843) (Fission yeast)

Class: Nitrogen metabolism

Member: Ureidoglycolate lyase, gene SPAC19G12.04, UniProt O13843, EC 4.3.2.3
  (S)-ureidoglycolate = urea + glyoxylate [RHEA:11304]
  Function: Catalyzes the catabolism of the allantoin degradation intermediate (S)-ureidoglycolate, generating urea and glyoxylate. Involved in the utilization of allantoin as secondary nitrogen source when primary sources are limiting (By similarity).

Sub-pathway: (S)-ureidoglycolate from allantoate (aminidohydrolase route)
Step 1 of 1: Probable allantoicase, gene SPAC1F7.09c, UniProt Q09913, EC 3.5.3.4
  allantoate + H2O = (S)-ureidoglycolate + urea [RHEA:11016]
  Function: Utilization of purines as secondary nitrogen sources, when primary sources are limiting.
